Ligand: FK 224
Type: peptide

Targets:
1. NK1 receptor [TACR1] (antagonist; pIC50 7.5-8.3; human; PMID 1378096)
2. NK3 receptor [TACR3] (antagonist; pKi 8.2-8.4; human; PMID 1378096)